Selp (MGI:MGI:98280)
GO-CAM causal activity model. Organism: Mus musculus.

Annotated activities:
- Selp has calcium-dependent protein binding [direct assay: PMID 7524641]
- Selp acts causally upstream of or within leukocyte tethering or rolling (occurs in branched duct epithelial cell; occurs in mesenteric vein) [mutant phenotype: PMID 15956287]
- Selp acts causally upstream of or within positive regulation of leukocyte migration (occurs in peritoneal cavity) [genetic interaction: PMID 17114491]
- Selp acts causally upstream of or within leukocyte cell-cell adhesion [mutant phenotype: PMID 8562500]
- Selp acts causally upstream of or within leukocyte migration [mutant phenotype: PMID 15484189]
- Selp acts causally upstream of or within inflammatory response [mutant phenotype: PMID 7688665]
- Selp acts causally upstream of or within cellular response to interleukin-6 [sequence orthology: PMID 9486531]
- Selp acts causally upstream of or within heterophilic cell-cell adhesion [mutant phenotype: PMID 8562500]
- Selp has protein binding [physical interaction: PMID 23382219]
- Selp has protein binding; input Cd24a [physical interaction: PMID 9048906]
- Selp has sialic acid binding [direct assay: PMID 8562500]
Other statements:
- Selp (located in external side of plasma membrane (part of T cell)) [direct assay: PMID 23583643]
- Selp (located in external side of plasma membrane (part of brain)) [direct assay: PMID 17114491]
- Selp (located in external side of plasma membrane (part of heart)) [direct assay: PMID 17114491]
- Selp (located in external side of plasma membrane (part of lung)) [direct assay: PMID 17114491]
- Selp (located in external side of plasma membrane (part of neutrophil)) [direct assay: PMID 19349303]
- Selp (located in external side of plasma membrane (part of peritoneal cavity)) [direct assay: PMID 17114491]
- Selp (located in external side of plasma membrane (part of platelet)) [direct assay: PMID 8562500]
- Selp (located in external side of plasma membrane (part of spleen)) [direct assay: PMID 17114491]
- Selp (located in membrane (part of branched duct epithelial cell; part of mesenteric vein)) [direct assay: PMID 15956287]
- Selp (located in membrane) [direct assay: PMID 7688665]
- Selp (located in platelet alpha granule membrane) [sequence orthology: GO_REF:0000008]